3,4-dihydroxybenzoate-spermidine-citrate (cpd22966) in ModelSEED biochemistry

formula C20H28N3O9, charge -1, mass 455.0; SMILES O=C([O-])CC(O)(CC(=O)NCCCC[NH2+]CCCNC(=O)c1ccc(O)c(O)c1)C(=O)[O-]; InChIKey FXIUYHSBLDKCJD-UHFFFAOYSA-M

Synonyms: 3,4-dihydroxybenzoyl-citryl-spermidine; N1-(3,4-dihydroxybenzoyl)-N8-citryl-spermidine; DHB-spermidine-citrate; N(1)-(3,4-dihydroxybenzoyl)-N(8)-citryl-spermidine

MetaCyc CPD-11477; ChEBI 149593

Formed in:
- 34-DHB-AsbD-Proteins + N-citryl-spermidine <=> H+ + 3,4-dihydroxybenzoate-spermidine-citrate + Holo-AsbD-Proteins (rxn21035)
- 34-DHB-AsbD-Proteins + N-citryl-spermidine <=> H+ + 3,4-dihydroxybenzoate-spermidine-citrate + Holo-Aryl-Carrier-Proteins (rxn43713)
- N-citryl-spermidine + 3,4-dihydroxybenzoyl-[aryl-carrier protein] <=> H+ + 3,4-dihydroxybenzoate-spermidine-citrate + holo-[aryl-carrier protein] (rxn55587)
Consumed in:
- ATP + Spermidine + 3,4-dihydroxybenzoate-spermidine-citrate <=> PPi + AMP + H+ + N1-(3,4-dihydroxybenzoyl)-N8,N'8-citryl-bis(spermidine) (rxn21036)